arsenate reductase (thioredoxin)
Rhea reaction RHEA:43848

Enzyme classification: EC 1.20.4.4, arsenate reductase (thioredoxin)
Equation: arsenate + [thioredoxin]-dithiol + H(+) = arsenite + [thioredoxin]-disulfide + H2O
Participants:
- arsenate [arsenate(2−)]: CHEBI:48597; formula AsHO4, charge -2; SMILES O=[As]([O-])([O-])O
- [thioredoxin]-dithiol: GENERIC:10698; reactive part L-cysteine residue (CHEBI:29950, position n); reactive part L-cysteine residue (CHEBI:29950, position n+3)
- H(+) [hydron]: CHEBI:15378; formula H, charge 1; SMILES [H+]
- arsenite [arsenite(1−)]: CHEBI:29242; formula AsH2O3, charge -1; SMILES [O-][As](O)O
- [thioredoxin]-disulfide: GENERIC:10700; reactive part L-cystine residue (CHEBI:50058, position n/n+3)
- H2O [water]: CHEBI:15377; formula H2O, charge 0; SMILES O
Reaction SMILES (left to right): O=[As]([O-])([O-])O.*N[C@@H](CS)C(*)=O.*N[C@@H](CS)C(*)=O.[H+]>>[O-][As](O)O.*N[C@@H](CSSC[C@H](N*)C(*)=O)C(*)=O.[H]O[H]
Status: approved, chemically balanced.
Gene Ontology function: GO:0030612 arsenate reductase (thioredoxin) activity

Enzymes curated in Swiss-Prot (39 proteins, 35 organisms):
- Bacillus subtilis (strain 168): arsC, Arsenate reductase (P45947; experimental; PMID:16797027)
- Staphylococcus aureus: arsC, Arsenate reductase (P0A006; experimental; PMID:10606519, PMID:11862551, PMID:12072565, PMID:12682056, PMID:1409657, PMID:16797027, PMID:8003493)
- Bacillus anthracis: arsC, Arsenate reductase (Q81NJ6; by sequence model)
- Bacillus anthracis (strain A0248): arsC, Arsenate reductase (C3P101; by sequence model)
- Bacillus anthracis (strain CDC 684 / NRRL 3495): arsC, Arsenate reductase (C3LDK1; by sequence model)
- Bacillus cereus (strain 03BB102): arsC, Arsenate reductase (C1F0A7; by sequence model)
- Bacillus cereus (strain AH187): arsC, Arsenate reductase (B7HWU2; by sequence model)
- Bacillus cereus (strain ATCC 10987 / NRS 248): arsC2, Arsenate reductase 2 (Q735E5; by sequence model); arsC1, Arsenate reductase 1 (Q74NT6; by sequence model)
- Bacillus cereus (strain ATCC 14579 / DSM 31 / CCUG 7414 / JCM 2152 / NBRC 15305 / NCIMB 9373 / NCTC 2599 / NRRL B-3711): arsC, Arsenate reductase (Q81BK3; by sequence model)
- Bacillus cereus (strain G9842): arsC, Arsenate reductase (B7INE4; by sequence model)
- Bacillus cereus (strain Q1): arsC, Arsenate reductase (B9IRF0; by sequence model)
- Bacillus cereus (strain ZK / E33L): arsC, Arsenate reductase (Q639D2; by sequence model)
- Bacillus cytotoxicus (strain DSM 22905 / CIP 110041 / 391-98 / NVH 391-98): arsC, Arsenate reductase (A7GP55; by sequence model)
- Bacillus licheniformis (strain ATCC 14580 / DSM 13 / JCM 2505 / CCUG 7422 / NBRC 12200 / NCIMB 9375 / NCTC 10341 / NRRL NRS-1264 / Gibson 46): arsC, Arsenate reductase (Q65IV4; by sequence model)
- Bacillus thuringiensis subsp. konkukian (strain 97-27): arsC, Arsenate reductase (Q6HGP0; by sequence model)
- Brevibacillus brevis (strain 47 / JCM 6285 / NBRC 100599): arsC, Arsenate reductase (C0ZEV2; by sequence model)
- Geobacillus thermodenitrificans (strain NG80-2): arsC, Arsenate reductase (A4INR2; by sequence model)
- Halalkalibacterium halodurans (strain ATCC BAA-125 / DSM 18197 / FERM 7344 / JCM 9153 / C-125) (Bacillus halodurans): arsC, Arsenate reductase (Q9K8K8; by sequence model)
- Macrococcoides caseolyticum (strain JCSC5402) (Macrococcus caseolyticus): arsC, Arsenate reductase (B9E7M5; by sequence model)
- Oceanobacillus iheyensis (strain DSM 14371 / CIP 107618 / JCM 11309 / KCTC 3954 / HTE831): arsC, Arsenate reductase (Q8ENQ5; by sequence model)
- Priestia megaterium (strain DSM 319 / IMG 1521) (Bacillus megaterium): arsC, Arsenate reductase (Q8GJ74; by sequence model)
- Shouchella clausii (strain KSM-K16) (Alkalihalobacillus clausii): arsC, Arsenate reductase (Q5WJS9; by sequence model)
- Staphylococcus aureus (strain COL): arsC, Arsenate reductase (Q5HF01; by sequence model)
- Staphylococcus aureus (strain MRSA252): arsC, Arsenate reductase (Q6GIZ3; by sequence model)
- Staphylococcus aureus (strain N315): arsC, Arsenate reductase (P0A005; by sequence model)
- Staphylococcus aureus (strain NCTC 8325 / PS 47): arsC, Arsenate reductase (Q2FXF5; by sequence model)
- Staphylococcus aureus (strain Newman): arsC, Arsenate reductase (A6QHV6; by sequence model)
- Staphylococcus aureus (strain USA300 / TCH1516): arsC, Arsenate reductase (A8Z4K0; by sequence model)
- Staphylococcus aureus (strain USA300): arsC, Arsenate reductase (Q2FFW6; by sequence model)
- Staphylococcus aureus (strain bovine RF122 / ET3-1): arsC, Arsenate reductase (Q2YTL3; by sequence model)
- Staphylococcus epidermidis (strain ATCC 12228 / FDA PCI 1200): arsC, Arsenate reductase (Q8CQF5; by sequence model)
- Staphylococcus epidermidis (strain ATCC 35984 / DSM 28319 / BCRC 17069 / CCUG 31568 / BM 3577 / RP62A): arsC2, Arsenate reductase 2 (Q5HKB7; by sequence model); arsC1, Arsenate reductase 1 (Q5HRI4; by sequence model)
- Staphylococcus haemolyticus (strain JCSC1435): arsC2, Arsenate reductase 2 (Q4LAA8; by sequence model); arsC1, Arsenate reductase 1 (Q4LAB5; by sequence model)
- Staphylococcus saprophyticus subsp. saprophyticus (strain ATCC 15305 / DSM 20229 / NCIMB 8711 / NCTC 7292 / S-41): arsC2, Arsenate reductase 2 (Q49UH1; by sequence model); arsC1, Arsenate reductase 1 (Q49WS7; by sequence model)
- Staphylococcus xylosus: arsC, Arsenate reductase (Q01257; by sequence model)

Literature: PMID:12072565, PMID:8003493, PMID:11573087, PMID:10606519
